MNXR158503: Very-Long-Chain Enoyl Coenzyme A Reductase

Reaction: (2E,13Z)-eicosadienoyl-CoA (MNXM1101927) + H(+) (MNXM1) + NADPH (MNXM738702) = (13Z)-eicosenoyl-CoA (MNXM146661) + NADP(+) (MNXM5)
Mass and charge balanced.

The same reaction in each source database:
- BiGG HMR_2345 (Very-Long-Chain Enoyl Coenzyme A Reductase): Nicotinamide adenine dinucleotide phosphate + 13Z-Eicosenoyl Coenzyme A = H+ + Nicotinamide adenine dinucleotide phosphate - reduced + Trans,Cis-2,13-Eicosadienoyl Coenzyme A
- Rhea 39703: (2E,13Z)-eicosadienoyl-CoA + NADPH + H(+) = (13Z)-eicosenoyl-CoA + NADP(+)
- VMH HMR_2345: h + Nicotinamide adenine dinucleotide phosphate - reduced + Trans,Cis-2,13-Eicosadienoyl Coenzyme A => Nicotinamide adenine dinucleotide phosphate + 13Z-Eicosenoyl Coenzyme A
